Reaction: 1,2-Diacyl-sn-glycerol(18:2(9Z,12Z)/20:5(5Z,8Z,11Z,14Z,17Z)) (MNXM1091559) + Phosphatidylethanolamine(16:0/18:2(9Z,12Z)) (MNXM1093849) = Triacylglycerol (18:2(9Z,12Z)/20:5(5Z,8Z,11Z,14Z,17Z)/18:2(9Z,12Z)) (MNXM1094223) + 1-hexadecanoyl-sn-glycero-3-phosphoethanolamine (MNXM32511)
Not balanced or not checked.

The same reaction in each source database:
- BiGG: 1-Acyl-sn-glycero-3-phosphoethanolamine (n-C16:0) + Triacylglycerol (18:2(9Z,12Z)/20:5(5Z,8Z,11Z,14Z,17Z)/18:2(9Z,12Z)) = 1,2-Diacyl-sn-glycerol(18:2(9Z,12Z)/20:5(5Z,8Z,11Z,14Z,17Z)) + Phosphatidylethanolamine(16:0/18:2(9Z,12Z))

Names: Phospholipid: diacylglycerol acyltransferase (18:2(9Z,12Z)/20:5(5Z,8Z,11Z,14Z,17Z)/18:2(9Z,12Z))

Source identifiers: BiGG PLDAGAT_LNA_EPA_LNA_PE_10_c
MetaNetX MNXR161556
